Characterised fungal biosynthetic genes: penisentenol (FunBGCs)

Organism: Penicillium herquei TJ403-A1

Genes, in cluster order
- pstA (774 aa, +): terpene cyclase PstA